Organism: Lactobacillus gasseri (strain ATCC 33323 / DSM 20243 / BCRC 14619 / CIP 102991 / JCM 1131 / KCTC 3163 / NCIMB 11718 / NCTC 13722 / AM63)

Sub-pathway: L-seryl-tRNA(Sec) from L-serine and tRNA(Sec)
Step 1 of 1: Serine--tRNA ligase, gene serS (LGAS_1621), UniProt Q041F5, EC 6.1.1.11
  tRNA(Ser) + L-serine + ATP = L-seryl-tRNA(Ser) + AMP + diphosphate + H(+) [RHEA:12292]
  tRNA(Sec) + L-serine + ATP = L-seryl-tRNA(Sec) + AMP + diphosphate + H(+) [RHEA:42580]
  Location: Cytoplasm
  Evidence for the pathway: by sequence model

Pathway: selenocysteinyl-tRNA(Sec) biosynthesis (aminoacyl-trna biosynthesis) in Lactobacillus gasseri (strain ATCC 33323 / DSM 20243 / BCRC 14619 / CIP 102991 / JCM 1131 / KCTC 3163 / NCIMB 11718 / NCTC 13722 / AM63).
